Curated chemical-gene interactions, Comparative Toxicogenomics Database
Organism: Mus musculus

Interactions in context:
- the compound inhibits the reaction [[Streptozocin co-treated with Niacinamide] results in increased expression of ACE mRNA] (PMID 37120126)
- the compound inhibits the reaction [[Streptozocin co-treated with Niacinamide] results in decreased expression of ACE2 mRNA] (PMID 37120126)
- the compound inhibits the reaction [[Streptozocin co-treated with Niacinamide] results in increased expression of AGTR1A mRNA] (PMID 37120126)
- the compound inhibits the reaction [Benzoyl Peroxide results in decreased activity of CAT protein] (PMID 15454305)
- the compound inhibits the reaction [[Streptozocin co-treated with Niacinamide] results in decreased activity of CAT protein] (PMID 37120126)
- the compound inhibits the reaction [Benzoyl Peroxide results in decreased activity of CRYZ protein] (PMID 15454305)
- the compound inhibits the reaction [[Streptozocin co-treated with Niacinamide] results in increased expression of CYBB mRNA] (PMID 37120126)
- the compound inhibits the reaction [Benzoyl Peroxide results in decreased activity of G6PD protein] (PMID 15454305)
- the compound inhibits the reaction [Benzoyl Peroxide results in decreased activity of GSR protein] (PMID 15454305)
- the compound inhibits the reaction [[Streptozocin co-treated with Niacinamide] results in decreased expression of IL10 mRNA] (PMID 37120126)
- the compound inhibits the reaction [[Streptozocin co-treated with Niacinamide] results in decreased expression of IL10 protein] (PMID 37120126)
- the compound promotes the reaction [[Streptozocin co-treated with Niacinamide] results in decreased expression of KEAP1 mRNA] (PMID 37120126)
- the compound inhibits the reaction [[Streptozocin co-treated with Niacinamide] results in increased expression of MIR125B] (PMID 37120126)
- the compound promotes the reaction [[Streptozocin co-treated with Niacinamide] results in increased expression of MIR200A] (PMID 37120126)
- the compound promotes the reaction [[Streptozocin co-treated with Niacinamide] results in increased expression of NFE2L2 protein] (PMID 37120126)
- the compound promotes the reaction [[Streptozocin co-treated with Niacinamide] results in increased expression of NQO1 mRNA] (PMID 37120126)
- the compound inhibits the reaction [Benzoyl Peroxide results in increased activity of ODC1 protein] (PMID 15454305)
- the compound inhibits the reaction [[Streptozocin co-treated with Niacinamide] results in increased phosphorylation of RELA protein] (PMID 37120126)
- the compound inhibits the reaction [[Streptozocin co-treated with Niacinamide] results in decreased activity of SOD1 protein] (PMID 37120126)
- the compound inhibits the reaction [[Streptozocin co-treated with Niacinamide] results in increased expression of TGFB1 mRNA] (PMID 37120126)
- the compound inhibits the reaction [[Streptozocin co-treated with Niacinamide] results in increased expression of TGFB1 protein] (PMID 37120126)
- the compound inhibits the reaction [[Streptozocin co-treated with Niacinamide] results in increased expression of TNF mRNA] (PMID 37120126)
- the compound inhibits the reaction [[Streptozocin co-treated with Niacinamide] results in increased expression of TNF protein] (PMID 37120126)

Effects on cell and tissue processes:
- the compound inhibits the reaction [[Streptozocin co-treated with Niacinamide] results in decreased cell redox homeostasis], in Kidney (PMID 37120126)
- the compound inhibits the reaction [[Streptozocin co-treated with Niacinamide] results in increased positive regulation of lipid catabolic process], in Kidney (PMID 37120126)

Compound: 2,5-dihydroxybenzoic acid (MeSH C010925)
